Reaction: Hydroxylamine + L-Phenylalaninamide <-> NH3 + L-Phenylalaninoylhydroxamic acid (SABIO-RK)

Rhodococcus sp.: amidase (EC 3.5.1.4). Source: Acyl transfer activity of an amidase from Rhodococcus sp. strain R312: formation of a wide range of hydroxamic acids (PMID 9687439).
  L-Phenylalaninamide + Hydroxylamine => NH3 + L-Phenylalaninoylhydroxamic acid; rate law Ping Pong Bi Bi; recombinant; pH 8, 22 °C; concentration(Hydroxylamine) 0.5 M, kcat 8.1 s^-1, concentration(unknown compound) 0.00165 mg/ml, Km(L-Phenylalaninamide) 0.0008 M, Km(Hydroxylamine) 0.019 M, concentration(L-Phenylalaninamide) 0.1 M